ModelSEED biochemistry: EC 2.5.1 (part 5 of 5)

529 reactions.

RXN-9217.c (rxn21344): H+ + all-trans-Hexaprenyl diphosphate + 1-4-Dihydroxy-2-naphthoate => CO2 + PPi + DMKH2-6. EC 2.5.1.74; MetaCyc RXN-9217; Rhea 44800, 44801, 44802, 44803
RXN-9204.c (rxn21345): H+ + Solanesyl diphosphate + 1-4-Dihydroxy-2-naphthoate => CO2 + PPi + DMKH2-9. EC 2.5.1.74; MetaCyc RXN-9204; Rhea 44804, 44805, 44806, 44807
RXN-9358.c (rxn21346): H+ + 1-4-Dihydroxy-2-naphthoate + all-trans-Decaprenyl diphosphate => CO2 + PPi + DMKH2-10. EC 2.5.1.74; MetaCyc RXN-9358; Rhea 44808, 44809, 44810, 44811
RXN-9359.c (rxn21347): H+ + 1-4-Dihydroxy-2-naphthoate + all-trans-undecaprenyl diphosphate => CO2 + PPi + DMKH2-11. EC 2.5.1.74; MetaCyc RXN-9359; Rhea 44812, 44813, 44814, 44815
RXN-9360.c (rxn21348): H+ + 1-4-Dihydroxy-2-naphthoate + all-trans-dodecaprenyl diphosphate => CO2 + PPi + demethylmenaquinol-12. EC 2.5.1.74; MetaCyc RXN-9360; Rhea 44816, 44817, 44818, 44819
RXN-9365.c (rxn21349): H+ + 1-4-Dihydroxy-2-naphthoate + all-trans-tridecaprenyl diphosphate => CO2 + PPi + DMKH2-13. EC 2.5.1.74; MetaCyc RXN-9365; Rhea 44820, 44821, 44822, 44823
RXN-9204.p (rxn25446): H+ + Solanesyl diphosphate + 1-4-Dihydroxy-2-naphthoate => CO2 + PPi + DMKH2-9. EC 2.5.1.74; MetaCyc RXN-9204; Rhea 44804, 44805, 44806, 44807; obsolete duplicate of rxn21345
delta2-isopentenyl-diphosphate:tRNA isopentenyltransferase (rxn14073): DMAPP + tRNA <=> PPi + tRNA containing 6-isopentenyladenosine. EC 2.5.1.75; KEGG R01122; not balanced as written (MI:C:5/H:3/N:5/O:3/P:1/R:-1|CI:-2)
tRNA dimethylallyltransferase (rxn26375): DMAPP + tRNA-Holder <=> PPi + tRNA-Containing-6Isopentenyladenosine. EC 2.5.1.75; MetaCyc RXN0-6274; also called IPP transferase; delta2-isopentenyl pyrophosphate:tRNA-delta2-isopentenyl transferase (incorrect); delta2-isopentenyl pyrophosphate:transfer ribonucleic acid delta2-isopentenyltransferase (incorrect); dimethylallyl-diphosphate: tRNA dimethylallyltransferase; not balanced as written (MI:C:-5/H:-10/N:5/O:-9/P:-1/R:-3|CI:1)
tRNA dimethylallyltransferase (rxn28735): DMAPP + tRNA-Holder <=> PPi + tRNA-Containing-6Isopentenyladenosine. EC 2.5.1.75; MetaCyc RXN0-6274; also called IPP transferase; delta2-isopentenyl pyrophosphate:tRNA-delta2-isopentenyl transferase (incorrect); delta2-isopentenyl pyrophosphate:transfer ribonucleic acid delta2-isopentenyltransferase (incorrect); dimethylallyl-diphosphate: tRNA dimethylallyltransferase; not balanced as written (MI:C:-5/H:-10/N:5/O:-9/P:-1/R:-3|CI:1); obsolete duplicate of rxn26375, rxn28736
tRNA dimethylallyltransferase (rxn28736): DMAPP + tRNA-Holder <=> PPi + tRNA-Containing-6Isopentenyladenosine. EC 2.5.1.75; MetaCyc RXN0-6274; also called IPP transferase; delta2-isopentenyl pyrophosphate:tRNA-delta2-isopentenyl transferase (incorrect); delta2-isopentenyl pyrophosphate:transfer ribonucleic acid delta2-isopentenyltransferase (incorrect); dimethylallyl-diphosphate: tRNA dimethylallyltransferase; not balanced as written (MI:C:-5/H:-10/N:5/O:-9/P:-1/R:-3|CI:1); obsolete duplicate of rxn26375, rxn28735
unnamed reaction (rxn41166): DMAPP + 16S-rRNA-adenine1408 <=> PPi + N-6-isopentyl adenosine-37 tRNA. EC 2.5.1.75; MetaCyc RXN0-6274
sulfite:O-phospho-L-serine sulfotransferase (phosphate-hydrolysing, L-cysteate-forming) (rxn16371): Sulfite + phosphoserine => Phosphate + L-Cysteate. EC 2.5.1.76; KEGG R09530; MetaCyc RXN-11108; Rhea 26486, 26487, 26488, 26489; also called O-phospho-L-serine:sulfite 2-amino-2-carboxyethyltransferase; cysteate synthase; sulfite:O-phospho-L-serine sulfotransferase (phosphate-hydrolysing, L-cysteate-forming).
4-hydroxyphenylpyruvate:5-amino-6-(D-ribitylamino)uracil 4-hydroxybenzyltransferase (rxn16233): H2O + 2 S-Adenosyl-L-methionine + p-hydroxyphenylpyruvate + 4--1-D-Ribitylamino-5-aminouracil => NH3 + 2 L-Methionine + 2 H+ + Oxalate + 2 5'-Deoxyadenosine + 7,8-didemethyl-8-hydroxy-5-deazariboflavin. EC 2.5.1.77; KEGG R09396; MetaCyc RXN-8079; also called 5-amino-6-(D-ribitylamino)uracil:4-hydroxyphenylpyruvate, 4-methylphenol transferase; 7,8-didemethyl-8-hydroxy-5-deazariboflavin synthase; FO synthase
5-amino-6-(D-ribitylamino)uracil butanedionetransferase (rxn03080): 4--1-D-Ribitylamino-5-aminouracil + 3-4-dihydroxy-2-butanone4-phosphate => 2 H2O + Phosphate + 6-7-Dimethyl-8--1-D-ribityllumazine. EC 2.5.1.78; KEGG R04457; MetaCyc LUMAZINESYN-RXN; BiGG RIB5; also called 6,7-Dimethyl-8-(1-D-ribityl)lumazine:6,7-dimethyl-8-(1-D-ribityl); 6,7-dimethyl-8-ribityllumazine synthase; 6,7-dimethyl-8-ribityllumazine synthase 1; MJ0303
LUMAZINESYN-RXN.d (rxn32021): 4--1-D-Ribitylamino-5-aminouracil + 3-4-dihydroxy-2-butanone4-phosphate => 2 H2O + Phosphate + 6-7-Dimethyl-8--1-D-ribityllumazine. EC 2.5.1.78; KEGG R04457; MetaCyc LUMAZINESYN-RXN; BiGG RIB5; also called 5-amino-6-(D-ribitylamino)uracil butanedionetransferase; 6,7-Dimethyl-8-(1-D-ribityl)lumazine:6,7-dimethyl-8-(1-D-ribityl); 6,7-dimethyl-8-ribityllumazine synthase; 6,7-dimethyl-8-ribityllumazine synthase 1; obsolete duplicate of rxn03080
S-adenosylmethioninamine:spermidine 3-aminopropyltransferase (thermospermine synthesizing) (rxn16372): Spermidine + S-Adenosylmethioninamine => 2 H+ + 5-Methylthioadenosine + Thermospermine. EC 2.5.1.79; KEGG R09531; MetaCyc RXN-11190; Rhea 30515, 30516, 30517, 30518; also called ACL5; SAC51; TSPMS; thermospermine synthase
dimethylallyl-diphosphate:L-tryptophan 7-dimethylallyltransferase (rxn16482): L-Tryptophan + DMAPP => PPi + 7-(3-Methylbut-2-enyl)-L-tryptophan. EC 2.5.1.80; KEGG R09638; MetaCyc RXN-11191; Rhea 30563, 30564, 30565, 30566; also called 7-DMATS; 7-dimethylallyltryptophan synthase
geranylgeranyl-diphosphate:isopentenyl-diphosphate transtransferase (rxn05287): Isopentenyldiphosphate + Geranylgeranyl diphosphate => PPi + pendp. EC 2.5.1.81; KEGG R07475; MetaCyc RXN-8813; BiGG GGTT; Rhea 25694, 25695, 25696, 25697; also called (all-E) geranylfarnesyl diphosphate synthase; FGPP synthase; Fgs; GFPS
geranylfarnesyl diphosphate synthase (rxn28048): Isopentenyldiphosphate + Geranylgeranyl diphosphate => PPi + pendp. EC 2.5.1.81; KEGG R07475; MetaCyc RXN-8813; BiGG GGTT; Rhea 25694, 25695, 25696, 25697; also called (all-E) geranylfarnesyl diphosphate synthase; FGPP synthase; Fgs; GFPS; obsolete duplicate of rxn05287, rxn28050
geranylfarnesyl diphosphate synthase (rxn28050): Isopentenyldiphosphate + Geranylgeranyl diphosphate => PPi + pendp. EC 2.5.1.81; KEGG R07475; MetaCyc RXN-8813; BiGG GGTT; Rhea 25694, 25695, 25696, 25697; also called (all-E) geranylfarnesyl diphosphate synthase; FGPP synthase; Fgs; GFPS; obsolete duplicate of rxn05287, rxn28048
geranylgeranyl-diphosphate:isopentenyl-diphosphate transferase (adding 2 isopentenyl units) (rxn16107): 2 Isopentenyldiphosphate + Geranylgeranyl diphosphate => 2 PPi + all-trans-Hexaprenyl diphosphate. EC 2.5.1.82; KEGG R09246; MetaCyc RXN-11485; Rhea 27555, 27556, 27557, 27558; also called (all-E) hexaprenyl diphosphate synthase; (all-trans) hexaprenyl diphosphate synthase; HexPPs (ambiguous); HexPS(ambiguous)
geranylgeranyl-diphosphate:isopentenyl-diphosphate transferase (adding 2 isopentenyl units) (rxn38340): 2 Isopentenyldiphosphate + Geranylgeranyl diphosphate => 2 PPi + all-trans-Hexaprenyl diphosphate. EC 2.5.1.82; KEGG R09246; MetaCyc RXN-11485; Rhea 27555, 27556, 27557, 27558; also called (all-E) hexaprenyl diphosphate synthase; (all-trans) hexaprenyl diphosphate synthase; HexPPs (ambiguous); HexPS(ambiguous); obsolete duplicate of rxn16107
(2E,6E)-farnesyl-diphosphate:isopentenyl-diphosphate farnesyltranstransferase (adding 3 isopentenyl units) (rxn13477): 3 Isopentenyldiphosphate + Farnesyldiphosphate => 3 PPi + all-trans-Hexaprenyl diphosphate. EC 2.5.1.83; KEGG R09245; MetaCyc TRANS-PENTAPRENYLTRANSFERASE-RXN; BiGG HEXDPS; Rhea 27559, 27560, 27561, 27562; also called HexPS (ambiguous); Hexaprenyl-pyrophosphate-synthase; hexaprenyl diphosphate synthase (ambiguous); hexaprenyl pyrophosphate synthetase (ambiguous)
hexaprenyl-diphosphate synthase [(2E,6E)-farnesyl-diphosphate specific] (rxn29022): 3 Isopentenyldiphosphate + Farnesyldiphosphate => 3 PPi + all-trans-Hexaprenyl diphosphate. EC 2.5.1.83; KEGG R09245; MetaCyc TRANS-PENTAPRENYLTRANSFERASE-RXN; BiGG HEXDPS; Rhea 27559, 27560, 27561, 27562; also called (2E,6E)-farnesyl-diphosphate:isopentenyl-diphosphate farnesyltranstransferase (adding 3 isopentenyl units); HexPS (ambiguous); Hexaprenyl-pyrophosphate-synthase; hexaprenyl diphosphate synthase (ambiguous); obsolete duplicate of rxn13477, rxn29023
hexaprenyl-diphosphate synthase [(2E,6E)-farnesyl-diphosphate specific] (rxn29023): 3 Isopentenyldiphosphate + Farnesyldiphosphate => 3 PPi + all-trans-Hexaprenyl diphosphate. EC 2.5.1.83; KEGG R09245; MetaCyc TRANS-PENTAPRENYLTRANSFERASE-RXN; BiGG HEXDPS; Rhea 27559, 27560, 27561, 27562; also called (2E,6E)-farnesyl-diphosphate:isopentenyl-diphosphate farnesyltranstransferase (adding 3 isopentenyl units); HexPS (ambiguous); Hexaprenyl-pyrophosphate-synthase; hexaprenyl diphosphate synthase (ambiguous); obsolete duplicate of rxn13477, rxn29022
geranyl-diphosphate:isopentenyl-diphosphate transtransferase (adding 7 isopentenyl units) (rxn16110): 7 Isopentenyldiphosphate + Geranyldiphosphate => 7 PPi + Solanesyl diphosphate. EC 2.5.1.84; KEGG R09250; MetaCyc TRANS-OCTAPRENYLTRANSTRANSFERASE-RXN; Rhea 27563, 27564, 27565, 27566; also called All-trans-nonaprenyl-diphosphate synthase; OsSPS2; SPP synthase (ambiguous); SPP-synthase (ambiguous)
geranyl-diphosphate all-trans-nonaprenyl-diphosphate synthase (rxn29020): 7 Isopentenyldiphosphate + Geranyldiphosphate => 7 PPi + Solanesyl diphosphate. EC 2.5.1.84; KEGG R09250; MetaCyc TRANS-OCTAPRENYLTRANSTRANSFERASE-RXN; Rhea 27563, 27564, 27565, 27566; also called All-trans-nonaprenyl-diphosphate synthase; OsSPS2; SPP synthase (ambiguous); SPP-synthase (ambiguous); obsolete duplicate of rxn16110, rxn29021
geranyl-diphosphate all-trans-nonaprenyl-diphosphate synthase (rxn29021): 7 Isopentenyldiphosphate + Geranyldiphosphate => 7 PPi + Solanesyl diphosphate. EC 2.5.1.84; KEGG R09250; MetaCyc TRANS-OCTAPRENYLTRANSTRANSFERASE-RXN; Rhea 27563, 27564, 27565, 27566; also called All-trans-nonaprenyl-diphosphate synthase; OsSPS2; SPP synthase (ambiguous); SPP-synthase (ambiguous); obsolete duplicate of rxn16110, rxn29020
geranylgeranyl-diphosphate:isopentenyl-diphosphate transtransferase (adding 5 isopentenyl units) (rxn16111): 5 Isopentenyldiphosphate + Geranylgeranyl diphosphate => 5 PPi + Solanesyl diphosphate. EC 2.5.1.85; KEGG R09251; MetaCyc RXN-11486; Rhea 27594, 27595, 27596, 27597; also called At-SPS1; At-SPS2; SPS1; SPS2
solanesyl diphosphate synthase (ambiguous) (rxn21865): 5 Isopentenyldiphosphate + Geranylgeranyl diphosphate => 5 PPi + Solanesyl diphosphate. EC 2.5.1.85; KEGG R09251; MetaCyc RXN-11486; Rhea 27594, 27595, 27596, 27597; also called At-SPS1; At-SPS2; SPS1; SPS2; obsolete duplicate of rxn16111, rxn21866
solanesyl diphosphate synthase (ambiguous) (rxn21866): 5 Isopentenyldiphosphate + Geranylgeranyl diphosphate => 5 PPi + Solanesyl diphosphate. EC 2.5.1.85; KEGG R09251; MetaCyc RXN-11486; Rhea 27594, 27595, 27596, 27597; also called At-SPS1; At-SPS2; SPS1; SPS2; obsolete duplicate of rxn16111, rxn21865
(2Z,6E)-farnesyl-diphosphate:isopentenyl-diphosphate farnesylcistransferase (adding 7 isopentenyl units) (rxn16106): 7 Isopentenyldiphosphate + (2Z,6E)-Farnesyl diphosphate => 7 PPi + (2Z,6Z,10Z,14Z,18Z,22Z,26Z,30Z,34E)-Decaprenyl diphosphate. EC 2.5.1.86; KEGG R09244; MetaCyc RXN-11023; Rhea 47096, 47097, 47098, 47099; also called (2Z,6Z,10Z,14Z,18Z,22Z,26Z,30Z,34E)-decaprenyl diphosphate synthase; Rv2361c; trans,polycis-decaprenyl diphosphate synthase
(2E,6E)-farnesyl-diphosphate:isopentenyl-diphosphate cistransferase (adding 10-55 isopentenyl units) (rxn15542): Isopentenyldiphosphate + Farnesyldiphosphate <=> PPi + Dehydrodolichol diphosphate. EC 2.5.1.87; KEGG R05556; Rhea 53008, 53009, 53010, 53011; not balanced as written (MI:C:5/H:9|CI:1)
RER2 (rxn22275): Isopentenyldiphosphate + Farnesyldiphosphate <=> PPi + Di-trans-poly-cis-polyprenyl-PP. EC 2.5.1.87; MetaCyc RXN-11963; also called (2E,6E)-farnesyl-diphosphate:isopentenyl-diphosphate cistransferase (adding 10&ndash,55 isopentenyl units); ACPT; Rer2p; Rer2p Z-prenyltransferase; not balanced as written (CPDFORMERROR)
RER2 (rxn25952): 13 Isopentenyldiphosphate + Farnesyldiphosphate => 13 PPi + di-trans, poly-cis-polyprenyl diphosphate (C80). EC 2.5.1.87; MetaCyc RXN-9969; also called (2E,6E)-farnesyl diphosphate di-trans,poly-cis-polyprenyl diphosphate synthase; Rer2p Z-prenyltransferase; Srt1p; Srt2p Z-prenyltransferase
(2Z,6E)-farnesyl-diphosphate:isopentenyl-diphosphate cistransferase (adding 9-11 isopentenyl units) (rxn16579): H+ + Isopentenyldiphosphate + (2Z,6E)-Farnesyl diphosphate <=> PPi + trans,polycis-Polyprenyl diphosphate. EC 2.5.1.88; KEGG R09731
trans,polycis-polyprenyl diphosphate synthase [(2Z,6E)-farnesyl diphosphate specific] (rxn21867): 9 Isopentenyldiphosphate + (2Z,6E)-Farnesyl diphosphate => 9 PPi + (2Z,6Z,10Z,14Z,18Z,22Z,26Z,30Z,34Z,38Z,42E)-dodecaprenyl diphosphate. EC 2.5.1.88; MetaCyc RXN-11487; also called (2Z,6E)-farnesyl diphosphate mono-trans,poly-cis-dodecaprenyl diphosphate synthase
(2Z,6E)-farnesyl-diphosphate:isopentenyl-diphosphate cistransferase (adding 9&ndash,11 isopentenyl units) (rxn22273): Isopentenyldiphosphate + (2Z,6E)-Farnesyl diphosphate <=> PPi + Mono-trans-poly-cis-polyprenyl-PP. EC 2.5.1.88; MetaCyc RXN-11962; also called trans,polycis-polyprenyl diphosphate synthase [(2Z,6E)-farnesyl diphosphate specific]; not balanced as written (CPDFORMERROR)
unnamed reaction (rxn44509): Isopentenyldiphosphate + (2Z,6Z)-Farnesyl diphosphate <=> PPi + Mono-trans-poly-cis-polyprenyl-PP. EC 2.5.1.88; MetaCyc RXN-14176; not balanced as written (CPDFORMERROR)
geranylgeranyl-diphosphate:isopentenyl-diphosphate cistransferase (adding 7 isopentenyl units) (rxn16578): 7 Isopentenyldiphosphate + Geranylgeranyl diphosphate => 7 PPi + tritrans,heptacis-Undecaprenyl diphosphate. EC 2.5.1.89; KEGG R09730; MetaCyc RXN-11488
tritrans,polycis-undecaprenyl-diphosphate synthase [geranylgeranyl-diphosphate specific] (rxn21868): 7 Isopentenyldiphosphate + trans,trans,cis-Geranylgeranyl diphosphate => 7 PPi + tritrans,heptacis-Undecaprenyl diphosphate. EC 2.5.1.89; MetaCyc RXN-11488; also called geranylgeranyl-diphosphate tri-trans,poly-cis-undecaprenyl-diphosphate synthase; geranylgeranyl-diphosphate:isopentenyl-diphosphate cistransferase (adding 7 isopentenyl units)
(2E,6E)-farnesyl-diphosphate:isopentenyl-diphosphate farnesyltranstransferase (adding 5 isopentenyl units) (rxn09037): 5 Isopentenyldiphosphate + Farnesyldiphosphate => 5 PPi + Farnesylfarnesylgeraniol. EC 2.5.1.90; KEGG R09248; MetaCyc RXN-8992; BiGG OCTDPS; Rhea 27798, 27799, 27800, 27801; also called Octaprenyl pyrophosphate synthase; Octaprenylpyrophosphatesynthase; all-trans-octaprenyl-diphosphate synthase; octaprenyl pyrophosphate synthetase
trans-heptaprenyltranstransferase (rxn28413): 5 Isopentenyldiphosphate + Farnesyldiphosphate => 5 PPi + Farnesylfarnesylgeraniol. EC 2.5.1.90; KEGG R09248; MetaCyc RXN-8992; BiGG OCTDPS; Rhea 27798, 27799, 27800, 27801; also called (2E,6E)-farnesyl-diphosphate:isopentenyl-diphosphate farnesyltranstransferase (adding 5 isopentenyl units); Octaprenyl pyrophosphate synthase; Octaprenylpyrophosphatesynthase; all-trans-octaprenyl-diphosphate synthase; obsolete duplicate of rxn09037, rxn28414, rxn37386
trans-heptaprenyltranstransferase (rxn28414): 5 Isopentenyldiphosphate + Farnesyldiphosphate => 5 PPi + Farnesylfarnesylgeraniol. EC 2.5.1.90; KEGG R09248; MetaCyc RXN-8992; BiGG OCTDPS; Rhea 27798, 27799, 27800, 27801; also called (2E,6E)-farnesyl-diphosphate:isopentenyl-diphosphate farnesyltranstransferase (adding 5 isopentenyl units); Octaprenyl pyrophosphate synthase; Octaprenylpyrophosphatesynthase; all-trans-octaprenyl-diphosphate synthase; obsolete duplicate of rxn09037, rxn28413, rxn37386
octaprenyl pyrophosphate synthetase (rxn37386): 5 Isopentenyldiphosphate + Farnesyldiphosphate => 5 PPi + Farnesylfarnesylgeraniol. EC 2.5.1.90; KEGG R09248; MetaCyc RXN-8992; BiGG OCTDPS; Rhea 27798, 27799, 27800, 27801; also called (2E,6E)-farnesyl-diphosphate:isopentenyl-diphosphate farnesyltranstransferase (adding 5 isopentenyl units); Octaprenyl pyrophosphate synthase; Octaprenylpyrophosphatesynthase; all-trans-octaprenyl-diphosphate synthase; obsolete duplicate of rxn09037, rxn28413, rxn28414
(2E,6E)-farnesyl-diphosphate:isopentenyl-diphosphate farnesyltranstransferase (adding 7 isopentenyl units) (rxn10785): 7 Isopentenyldiphosphate + Farnesyldiphosphate => 7 PPi + all trans Decaprenyl diphosphate. EC 2.5.1.91; KEGG R09249; MetaCyc RXN-21509, RXN-9106; BiGG DPPS; also called all-trans-decaprenyl-diphosphate synthase; decaprenyl pyrophosphate synthetase; decaprenyl synthase; decaprenyl-diphosphate synthase
(2E,6E)-farnesyl-diphosphate:isopentenyl-diphosphate farnesyltranstransferase (adding 7 isopentenyl units) (rxn39932): 7 Isopentenyldiphosphate + Farnesyldiphosphate => 7 PPi + all-trans-Decaprenyl diphosphate. EC 2.5.1.91; KEGG R09249; MetaCyc RXN-9106; Rhea 27802, 27803, 27804, 27805
dimethylallyl-diphosphate:isopentenyl-diphosphate cistransferase (adding 2 isopentenyl units) (rxn16477): 2 Isopentenyldiphosphate + DMAPP => 2 PPi + (2Z,6Z)-Farnesyl diphosphate. EC 2.5.1.92; KEGG R09633; MetaCyc RXN-10481; Rhea 27810, 27811, 27812, 27813; also called (2Z,6Z)-farnesyl diphosphate synthase; Z,Z-FPP synthase; Z,Z-farnesyl pyrophosphate synthase; cis,cis-farnesyl diphosphate synthase
RXN-11973.c (rxn22282): Isopentenyldiphosphate + Neryl diphosphate => PPi + (2Z,6Z)-Farnesyl diphosphate. EC 2.5.1.92; MetaCyc RXN-11973; Rhea 64572, 64573, 64574, 64575
geranyl-diphosphate:4-hydroxybenzoate geranyltransferase (rxn15910): 4-Hydroxybenzoate + Geranyldiphosphate => PPi + Geranyl-hydroxybenzoate. EC 2.5.1.93; KEGG R09040; MetaCyc RXN-8920; Rhea 27854, 27855, 27856, 27857; also called 4-hydroxybenzoate geranyltransferase; 4HB geranyltransferase; 4HB:geranyltransferase; PGT1
PGT2 (rxn25233): 4-Hydroxybenzoate + Geranyldiphosphate => PPi + Geranyl-hydroxybenzoate. EC 2.5.1.93; KEGG R09040; MetaCyc RXN-8920; Rhea 27854, 27855, 27856, 27857; also called 4-hydroxybenzoate geranyltransferase; 4HB geranyltransferase; 4HB:geranyltransferase; PGT1; obsolete duplicate of rxn15910
S-adenosyl-L-methionine:chloride adenosyltransferase (rxn16483): S-Adenosyl-L-methionine + Cl- <=> L-Methionine + 5-Deoxy-5-chloroadenosine. EC 2.5.1.94; KEGG R09639; MetaCyc RXN-11714; Rhea 28110, 28111, 28112, 28113; also called 5'-chloro-5'-deoxyadenosine synthase; adenosyl-chloride synthase; chlorinase
phosphoenolpyruvate:D-Man-beta-(1->4)-GlcA-beta-(1->2)-D-Man-alpha-(1->3)-D-Glc-beta-(1->4)-D-Glc-alpha-1-diphospho-ditrans,octacis-undecaprenol 4,6-O-(1-carboxyethan-1,1-diyl)transferase (rxn16604): Phosphoenolpyruvate + D-Man-beta-(1->4)-GlcA-beta-(1->2)-D-Man-alpha-(1->3)-D-Glc-beta-(1->4)-D-Glc-alpha-1-diphospho-ditrans,octacis-undecaprenol => Phosphate + 4,6-CH3(COO-)C-D-Man-beta-(1->4)-D-GlcA-beta-(1->2)-D-Man-alpha-(1->3)-D-Glc-beta-(1->4)-D-Glc-alpha-1-diphospho-ditrans,octacis-undecaprenol. EC 2.5.1.95; KEGG R09760; Rhea 31503, 31504, 31505, 31506
phosphoenolpyruvate:D-Man-beta-(1->4)-GlcA-beta-(1->2)-D-Man-alpha-(1->3)-D-Glc-beta-(1->4)-D-Glc-alpha-1-diphospho-ditrans,octacis-undecaprenol 4,6-O-(1-carboxyethan-1,1-diyl)transferase (rxn22152): Phosphoenolpyruvate + D-Man-beta-(1,4)- GlcA-beta-(1,2)-6-O-acetyl-D-Man-alpha-(1,3)-D-Glc-beta-(1,4)-Glc-alpha-1-diphosphoundecaprenol => Phosphate + 4,6-CH3(COO-)C-D-Man-beta-(1->4)-GlcA-beta-(1->2)-6-O-acetyl-D-Man-alpha-(1->3)-D-Glc-beta-(1->4)-D-Glc-alpha-1-diphospho-ditrans,octacis-undecaprenol. EC 2.5.1.95; MetaCyc RXN-11802; also called KPT; xanthan ketal pyruvate transferase
farnesyl-diphosphate:farnesyl-diphosphate farnesyltransferase (4,4'-diapophytoene forming) (rxn11684): 2 Farnesyldiphosphate => 2 PPi + Dehydrosqualene. EC 2.5.1.96; KEGG R07652; MetaCyc RXN-12321; Rhea 31547, 31548, 31549, 31550; also called 4,4'-diapophytoene synthase; C30 carotene synthase; CrtM; DAP synthase
presqualene-diphosphate diphosphate-lyase (15-cis-4,4'-diapophytoene-forming) (rxn16635): Presqualene diphosphate <=> PPi + Dehydrosqualene. EC 2.5.1.96; KEGG R09793; MetaCyc RXN-9301; also called 4,4'-diapophytoene synthase
phosphoenolpyruvate:2,4-bis(acetylamino)-2,4,6-trideoxy-beta-L-altropyranose transferase (phosphate-hydrolysing, 2,7-acetylamino-transfering, 2-carboxy-2-oxoethyl-forming) (rxn16682): H2O + Phosphoenolpyruvate + 2,4-Bis(acetamido)-2,4,6-trideoxy-beta-L-altropyranose => Phosphate + Pseudaminic acid. EC 2.5.1.97; dG'0 -13.8 +/- 0.4 kcal/mol (eQuilibrator); KEGG R09841; Rhea 31631, 31632, 31633, 31634
phosphoenolpyruvate:2,4-bis(acetylamino)-2,4,6-trideoxy-beta-L-altropyranose transferase (phosphate-hydrolysing, 2,7-acetylamino-transfering, 2-carboxy-2-oxoethyl-forming) (rxn20799): H2O + Phosphoenolpyruvate + 2,4-bis(acetylamino)-2,4,6-trideoxy-beta-L-altropyranose => Phosphate + Pseudaminic acid. EC 2.5.1.97; dG'0 -13.8 +/- 0.4 kcal/mol (eQuilibrator); MetaCyc RXN-10002; also called NeuB3; PseI; pseudaminic acid synthase
Rhizobium leguminosarum exopolysaccharide glucosyl ketal-pyruvate-transferase (rxn23190): Phosphoenolpyruvate + CPD-13838 <=> Phosphate + CPD-13840. EC 2.5.1.98; MetaCyc RXN-12809
dimethylallyl-diphosphate:fumigaclavine A dimethylallyltransferase (rxn40078): DMAPP + Fumigaclavine A <=> PPi + Fumigaclavine C. EC 2.5.1.100; KEGG R10201
unnamed reaction (rxn46335): DMAPP + (2R,3S,4S,7R)-3-(acetyloxy)-4,6-dimethyl-6,11-diazatetracyclo[7.6.1.02,7.012,16]hexadeca-1(16),9,12,14-tetraen-6-ium => PPi + (2R,3S,4S,7R)-3-(acetyloxy)-4,6-dimethyl-10-(2-methylbut-3-en-2-yl)-6,11-diazatetracyclo[7.6.1.02,7.012,16]hexadeca-1(16),9,12,14-tetraen-6-ium. EC 2.5.1.100; MetaCyc RXN-11367; Rhea 34263, 34264, 34265, 34266
legionaminate synthase (rxn22647): H2O + Phosphoenolpyruvate + 2,4-diacetamido-2,4,6-trideoxy-D-mannopyranose => Phosphate + 5,7-diacetamido-3,5,7,9-tetradeoxy-D-glycero-D-galacto-nonulopyranosonic acid. EC 2.5.1.101; dG'0 -13.8 +/- 0.4 kcal/mol (eQuilibrator); KEGG R10304; MetaCyc RXN-12238; Rhea 34507, 34508, 34509, 34510; also called phosphoenolpyruvate:2,4-diacetamido-2,4,6-trideoxy-alpha-D-mannopyranose 1-(2-carboxy-2-oxoethyl)transferase
RXN-10009.c (rxn20800): 2-Amino-4-hydroxy-6-hydroxymethyl-7-8-dihydropteridinediphosphate + 4-(beta-D-ribofuranosyl)aminobenzene-5'-phosphate => PPi + 7,8-H2pterin-6-yl-methyl-4-(beta-D-ribofuranosyl)aminobenzene 5'-phosphate. EC 2.5.1.105; KEGG R10339; MetaCyc RXN-10009; Rhea 35951, 35952, 35953, 35954; also called (7,8-dihydropterin-6-yl)methyl diphosphate:4-(beta-D-ribofuranosyl)aniline 5'-phosphate 6-hydroxymethyl-7,8-dihydropterintransferase
dimethylallyl-diphosphate:brevianamide-F dimethylallyl-C-2-transferase (rxn40168): DMAPP + Brevianamide F => PPi + Tryprostatin B. EC 2.5.1.106; KEGG R10340; MetaCyc RXN-14418; Rhea 35939, 35940, 35941, 35942
dimethylallyl-diphosphate:verruculogen dimethylallyl-O-transferase (rxn40169): DMAPP + Verruculogen => PPi + Fumitremorgin A. EC 2.5.1.107; KEGG R10341; MetaCyc RXN-14421; Rhea 35979, 35980, 35981, 35982
RXN-11371.c (rxn21736): S-Adenosyl-L-methionine + eEF-2-Histidines <=> 2 H+ + 5-Methylthioadenosine + 2-(3-Carboxy-3-aminopropyl)-L-histidine. EC 2.5.1.108; MetaCyc RXN-11371; not balanced as written (MI:+:1)
S-adenosyl-L-methionine:L-histidine-[translation elongation factor 2] 2-[(3S)-3-amino-3-carboxypropyl]transferase (rxn40249): S-Adenosyl-L-methionine + Protein histidine <=> H+ + 5-Methylthioadenosine + 2-(3-Carboxy-3-aminopropyl)-L-histidine. EC 2.5.1.108; KEGG R10455; not balanced as written (MI:+:1/C:-1/N:-1/O:-1|CI:1)
dimethylallyl-diphosphate:brevianamide-F tert-dimethylallyl-C-2-transferase (rxn40250): DMAPP + Brevianamide F => PPi + Deoxybrevianamide E. EC 2.5.1.109; KEGG R10456; MetaCyc RXN-14419; Rhea 35943, 35944, 35945, 35946
dimethylallyl-diphosphate:12alpha,13alpha-dihydroxyfumitremorgin C dimethylallyl-N-1-transferase (rxn40251): DMAPP + 12alpha,13alpha-Dihydroxyfumitremorgin C <=> PPi + Fumitremorgin B. EC 2.5.1.110; KEGG R10457; MetaCyc RXN-14420; Rhea 35971, 35972, 35973, 35974
R06757 (rxn04578): DMAPP + p-hydroxyphenylpyruvate => PPi + 3-Dimethylallyl-4-hydroxyphenylpyruvate. EC 2.5.1.111; KEGG R06757; MetaCyc RXN-14631; Rhea 37055, 37056, 37057, 37058; also called dimethylallyl diphosphate:4-hydroxyphenylpyruvate 3-dimethylallyltransferase
O-phospho-L-serine:thiocarboxylated [CysO sulfur-carrier protein] 2-amino-2-carboxyethyltransferase (rxn40360): H+ + phosphoserine + Thiocarboxyadenylated-ThiS-Proteins <=> Phosphate + [CysO sulfur-carrier protein]-Gly-NH-CH2-C(O)-S-L-cysteine. EC 2.5.1.113; KEGG R10610; MetaCyc RXN-14566
S-adenosyl-L-methionine:tRNA(Phe) (4-demethylwyosine37-C7)-[(3S)-3-amino-3-carboxypropyl]transferase (rxn40361): S-Adenosyl-L-methionine + 4-Demethylwyosine in tRNA(Phe) <=> H+ + 5-Methylthioadenosine + 7-[(3S)-3-Amino-3-carboxypropyl]-4-demethylwyosine in tRNA(Phe). EC 2.5.1.114; KEGG R10611
unnamed reaction (rxn41369): S-Adenosyl-L-methionine + tRNAPhe-Containing-4-demethylwyosine-37 <=> H+ + 5-Methylthioadenosine + yW-86. EC 2.5.1.114; MetaCyc RXN-14518
geranylgeranyl-diphosphate:homogentisate geranylgeranyltransferase (rxn40446): H+ + Geranylgeranyl diphosphate + Homogentisate => CO2 + PPi + 2-methyl-6-geranylgeranyl-1,4-benzoquinol. EC 2.5.1.116; KEGG R10708; MetaCyc RXN-14929; Rhea 38003, 38004, 38005, 38006
unnamed reaction (rxn43560): O-Acetyl-L-serine + isoxazolin-5-one => Acetate + H+ + 3-(5-oxoisoxazolin-2-yl)-L-alanine. EC 2.5.1.118; MetaCyc RXN-15245; Rhea 22112, 22113, 22114, 22115
unnamed reaction (rxn46998): O-Acetyl-L-serine + isoxazolin-5-one => Acetate + H+ + 3-(5-oxoisoxazolin-4-yl)-L-alanine. EC 2.5.1.119; MetaCyc RXN-15247; Rhea 39903, 39904, 39905, 39906
S-adenosyl-L-methionine:3-[(1-carboxyvinyl)-oxy]benzoate adenosyltransferase (bicarbonate-hydrolysing, 6-amino-6-deoxyfutalosine-forming) (rxn40411): H2O + S-Adenosyl-L-methionine + 3-[(1-Carboxyvinyl)oxy]benzoate => L-Methionine + H+ + H2CO3 + 6-amino-6-deoxyfutalosine. EC 2.5.1.120; KEGG R10667; MetaCyc RXN-15264; Rhea 33075, 33076, 33077, 33078
unnamed reaction (rxn46260): DMAPP + 5,10-dihydro-phenazine-1-carboxylate => PPi + 5,10-dihydro-9-dimethylallylphenazine 1-carboxylate. EC 2.5.1.121; MetaCyc RXN-15417; Rhea 41580, 41581, 41582, 41583
unnamed reaction (rxn42815): L-Tyrosine + DMAPP => PPi + 4-O-dimethylallyl-L-tyrosine. EC 2.5.1.122; MetaCyc RXN-15419; Rhea 41584, 41585, 41586, 41587
unnamed reaction (rxn48521): Geranyldiphosphate + Flaviolin <=> PPi + 2,5,7-trihydroxy-3-(3,7-dimethylocta-1,6-dien-3-yl)naphthalene-1,4-dione. EC 2.5.1.123; MetaCyc RXN-15421
unnamed reaction (rxn46369): Geranyldiphosphate + 2-O,3-dimethylflaviolin => PPi + 6-(3,7-dimethylocta-1,6-dien-3-yl)-5,7-dihydroxy-2-methoxy-3-methylnaphthalene-1,4-dione. EC 2.5.1.124; MetaCyc RXN-15422; Rhea 41007, 41008, 41009, 41010
unnamed reaction (rxn45410): Geranyldiphosphate + 2-O,3-dimethylflaviolin => PPi + 7-O-geranyl-2-O,3-dimethylflaviolin. EC 2.5.1.125; MetaCyc RXN-15425; Rhea 33839, 33840, 33841, 33842
unnamed reaction (rxn40871): S-Adenosylmethioninamine + Bis(3-aminopropyl)amine => H+ + 5-Methylthioadenosine + 1,5,9,13-tetraazatridecane. EC 2.5.1.126; MetaCyc RXN-15698; Rhea 42864, 42865, 42866, 42867
unnamed reaction (rxn46744): S-Adenosylmethioninamine + 1,5,9,13-tetraazatridecane => H+ + 5-Methylthioadenosine + N-(3-aminopropyl)-N'-(3-((3-aminopropyl)amino)propyl)-1,3-propanediamine. EC 2.5.1.127; MetaCyc RXN-15699; Rhea 42868, 42869, 42870, 42871
unnamed reaction (rxn45494): Spermidine + 2 S-Adenosylmethioninamine <=> 2 H+ + 2 5-Methylthioadenosine + N4-bis(aminopropyl)spermidine. EC 2.5.1.128; MetaCyc RXN-15866; Rhea 44132, 44133, 44134, 44135
unnamed reaction (rxn46694): FMNH2 + DMAP <=> Phosphate + 3,3,4,5-tetramethyl-7-[(2S,3S,4R)-2,3,4-trihydroxy-5-(phosphonatooxy)pentyl]-2,3-dihydro-1H,7H-naphtho[1,8-fg]pteridine-9,11(8H,10H)-dione. EC 2.5.1.129; MetaCyc RXN-16937
unnamed reaction (rxn44318): H+ + Phytyl diphosphate + 1,4-diketo-2-naphthoate => CO2 + PPi + Demethylphylloquinone. EC 2.5.1.130; MetaCyc RXN-7568; Rhea 47740, 47741, 47742, 47743
unnamed reaction (rxn41725): gamma-glutamyltyramine + 5-(aminomethyl)-3-furanmethanol diphosphate => PPi + 4-[N-gamma-L-glutamyl-)-p-(beta-aminoethyl)phenoxy-methyl]-2-(aminomethyl)furan. EC 2.5.1.131; MetaCyc RXN-15945; Rhea 47840, 47841, 47842, 47843
unnamed reaction (rxn44347): H2O + Phosphoenolpyruvate + D-mannose-6-phosphate => Phosphate + 2-keto-3-deoxy-D-glycero-D-galacto-nononate-9-phosphate. EC 2.5.1.132; dG'0 -14.6 +/- 0.6 kcal/mol (eQuilibrator); MetaCyc RXN-9991; Rhea 49200, 49201, 49202, 49203
RXN-8788.c (rxn25150): Geranylgeranyl diphosphate + Bacteriochlorophyllide a <=> PPi + geranylgeranyl-bacteriochlorophyll a. EC 2.5.1.133; MetaCyc RXN-8788
RXN-8788.e (rxn25151): Geranylgeranyl diphosphate + Bacteriochlorophyllide a <=> PPi + geranylgeranyl-bacteriochlorophyll a. EC 2.5.1.133; MetaCyc RXN-8788; obsolete duplicate of rxn25150
O3-acetyl-L-serine:L-homocysteine S-(2-amino-2-carboxyethyl)transferase (rxn40142): Homocysteine + O-Acetyl-L-serine => Acetate + H+ + L-Cystathionine. EC 2.5.1.134; KEGG R10305; MetaCyc RXN-17600; Rhea 32743, 32744, 32745, 32746
unnamed reaction (rxn46543): validamine 7-phosphate + GDP-valienol <=> GDP + H+ + validoxylamine A 7'-phosphate. EC 2.5.1.135; MetaCyc RXN-17379; Rhea 32119, 32120, 32121, 32122
unnamed reaction (rxn41210): DMAPP + Multifidol => PPi + 4-prenylphlormethylbutanophenone. EC 2.5.1.136; MetaCyc RXN-18442; Rhea 51768, 51769, 51770, 51771
unnamed reaction (rxn42309): Geranyldiphosphate + Umbelliferone => PPi + 8-geranylumbelliferone. EC 2.5.1.138; MetaCyc RXN-18495; Rhea 51860, 51861, 51862, 51863
unnamed reaction (rxn42850): DMAPP + Umbelliferone => PPi + Osthenol. EC 2.5.1.139; MetaCyc RXN-18497; Rhea 51872, 51873, 51874, 51875
unnamed reaction (rxn46252): L-Glutamate + phosphoserine => Phosphate + H+ + N-[(2S)-2-amino-2-carboxyethyl]-L-glutamate. EC 2.5.1.140; MetaCyc RXN-18395; Rhea 52384, 52385, 52386, 52387
heme o biosynthesis (rxn47876): H2O + Heme + Farnesyldiphosphate <=> PPi + ferroheme o. EC 2.5.1.141; MetaCyc HEMEOSYN-RXN; Rhea 28070, 28071, 28072, 28073
unnamed reaction (rxn44643): 3 Isopentenyldiphosphate + DMAPP => 3 PPi + (2Z,6Z,10Z)-tetraprenyl diphosphate. EC 2.5.1.142; MetaCyc RXN-18856; Rhea 55520, 55521, 55522, 55523
unnamed reaction (rxn46283): H2CO3 + Deamido-NAD <=> AMP + 2 H+ + P2CMN. EC 2.5.1.143; MetaCyc RXN-19042; Rhea 54756, 54757, 54758, 54759
SULFOCYS-RXN.d (rxn34662): H2S2O3 + O-Acetyl-L-serine => Acetate + H+ + L-Selenocysteine. EC 2.5.1.144, 2.5.1.47; KEGG R03132; MetaCyc SULFOCYS-RXN; Rhea 30891, 30892, 30893, 30894; also called O3-Acetyl-L-serine acetate-lyase (adding hydrogen sulfide)
O3-Acetyl-L-serine acetate-lyase (adding hydrogen sulfide), mitochondria (rxn34663): H2S2O3 + O-Acetyl-L-serine => Acetate + H+ + L-Selenocysteine. EC 2.5.1.144, 2.5.1.47; KEGG R03132; MetaCyc SULFOCYS-RXN; Rhea 30891, 30892, 30893, 30894; also called O3-Acetyl-L-serine acetate-lyase (adding hydrogen sulfide); obsolete duplicate of rxn34662
unnamed reaction (rxn45211): L-1-PHOSPHATIDYL-GLYCEROL + L-Cysteine-Desulfurases <=> H+ + DL-Glyceryl 1-phosphate + a [prolipoprotein]-S-1,2-diacyl-sn-glyceryl-L-cysteine. EC 2.5.1.145; MetaCyc RXN0-20
unnamed reaction (rxn43506): Geranyldiphosphate + 3-[(Z)-2-isocyanoethenyl]-1H-indole => PPi + 3-geranyl-3-[(Z)-2-isocyanoethenyl]-1H-indole. EC 2.5.1.146; MetaCyc RXN-19272; Rhea 17349, 17350, 17351, 17352
unnamed reaction (rxn42355): S-Adenosyl-L-methionine + L-Tyrosine + 4--1-D-Ribitylamino-5-aminouracil => L-Methionine + H+ + 5'-Deoxyadenosine + Iminoglycine + 5-amino-5-(4-hydroxybenzyl)-6-(D-ribitylimino)-5,6-dihydrouracil. EC 2.5.1.147; MetaCyc RXN-19229; Rhea 55200, 55201, 55202, 55203